Curated chemical-gene interactions, Comparative Toxicogenomics Database
Organism: organism not stated

Interactions in context:
- MPO protein results in increased abundance of the compound (PMID 24060682)
- [MPO protein results in increased metabolism of Hydrogen Peroxide] which results in increased chemical synthesis of the compound (PMID 19326902)
- MPO results in increased chemical synthesis of the compound (PMID 19892774)

Effects on cell and tissue processes:
- [balsalazide results in increased cellular oxidant detoxification] which results in decreased abundance of the compound (PMID 9825118)
- [Masoprocol results in increased cellular oxidant detoxification] which results in decreased abundance of the compound (PMID 9825118)
- [Mesalamine results in increased cellular oxidant detoxification] which results in decreased abundance of the compound (PMID 9825118)
- [Sulfasalazine results in increased cellular oxidant detoxification] which results in decreased abundance of the compound (PMID 9825118)

Compound: Hypochlorous Acid (MeSH D006997)
